Reaction: aflatoxin B1 (MNXM735258) [side 1] = aflatoxin B1 (MNXM735258) [side 2]
Mass and charge balanced. Transport between compartments.
Compounds:
- aflatoxin B1 (MNXM735258; chebi:2504), C17H12O6, charge 0, SMILES COC1=C2C3=C(C(=O)CC3)C(=O)OC2=C2C(=C1)O[C@H]1OC=C[C@@H]21

The same reaction in each source database:
- BiGG: Aflatoxin c [cytosol] = Aflatoxin c [extracellular]
- BiGG: Aflatoxin c [model boundary] = Aflatoxin c [extracellular]
- VMH: aflatoxin B1 [extracellular] => aflatoxin B1 [cytosol]

Names: Xenobiotic transport; Aflatoxin B1 exchange

Source identifiers: BiGG AFLATOXINte, BiGG EX_aflatoxin_e, VMH AFLATOXINte
MetaNetX MNXR95503
